Laminin-1 binding to alpha-dystroglycan increases agrin-induced acetylcholine receptor aggregation (Human)
GO-CAM causal activity model. Organism: Homo sapiens.

Activities:
1. receptor ligand activity, enabled by laminin-111 trimer (made of LAMA1, LAMB1, LAMC1) [sequence similarity: GO_REF:0000024]
   input: DAG1 [GO_REF:0000024]
   occurs in: extracellular matrix [GO_REF:0000024]
   part of: positive regulation of skeletal muscle acetylcholine-gated channel clustering [GO_REF:0000024]
   directly positively regulates (+) step 3 (DAG1 laminin receptor activity) [sequence similarity: GO_REF:0000024]
2. glucuronosyltransferase activity, enabled by LARGE1 [direct assay: PMID 21987822, PMID 22223806]
   input: DAG1 [PMID 21987822]
   occurs in: Golgi apparatus [PMID 15661757]
   part of: protein O-linked glycosylation via mannose (part of positive regulation of skeletal muscle acetylcholine-gated channel clustering) [PMID 22223806]
   directly positively regulates (+) step 3 (DAG1 laminin receptor activity) [direct assay: PMID 20044576, PMID 22223806]
3. laminin receptor activity, enabled by DAG1 [sequence similarity: GO_REF:0000024]
   occurs in: extracellular matrix [GO_REF:0000024]
   part of: positive regulation of skeletal muscle acetylcholine-gated channel clustering [GO_REF:0000024]

Gene products: DAG1, LAMA1, LAMB1, LAMC1, LARGE1